One subsystem of Recon3D, a genome-scale metabolic model of Homo sapiens, version 3.01: 10 reactions and 101 genes (part 1 of 2).

1. Inorganic Diphosphatase, EC 3.6.1.1
   H2O + Diphosphate => H+ + 2 Orthophosphate  (mitochondrion)
   Genes: PPA2 or PPA2 or PPA2 or PPA2
   Evidence: PMID 10542310, 15533045

2. Sn-Glycerol-3-Phosphate: (Acceptor) 2-Oxidoreductase, EC 1.1.5.3
   Ubiquinone-10 [mitochondrion] + Glycerol 3-Phosphate [cytosol] => Dihydroxyacetone Phosphate [cytosol] + Ubiquinol-10 [mitochondrion]
   Genes: GPD2
   Evidence: PMID 11955283, 2115809, 2923620, 3338458, 340460, 8401296, 8549872, 8579375, 9171333, 9244403, 9559543

3. Complex Ii Reaction for Respiratory Chain
   FADH2 + Ubiquinone-10 => FAD + Ubiquinol-10  (mitochondrion)
   Genes: (ETFDH and ETFB and ETFA) or (ETFB and ETFA)

4. Glycerophosphate Shuttle for Trasnfer of Reducing Equivalents
   FAD + Glycerol 3-Phosphate => FADH2 + Dihydroxyacetone Phosphate  (mitochondrion)

5. Inorganic Diphosphatase, EC 3.6.1.1
   H2O + Diphosphate => H+ + 2 Orthophosphate  (cytosol)
   Genes: PPA1 or LHPP
   Evidence: PMID 10542310, 15533045

6. ATP synthase (four protons for one ATP)
   ADP [mitochondrion] + Orthophosphate [mitochondrion] + 4 H+ [mitochondrial intermembrane space] => H2O [mitochondrion] + 3 H+ [mitochondrion] + ATP [mitochondrion]
   Genes: ((ATP5F1D and ATP5F1A and ATP5F1B and ATP5F1C and ATP5F1E) or (ATP5F1A and ATP5F1D and ATP5F1E and ATP5F1B and ATP5F1C) or (ATP5F1D and ATP5F1C and ATP5F1A and ATP5F1E and ATP5F1B) or (ATP5F1A and ATP5F1D and ATP5F1B and ATP5F1C and ATP5F1E) or (ATP5F1D and ATP5F1A and ATP5F1E and ATP5F1B and ATP5F1C) or (ATP5F1D and ATP5F1A and ATP5F1B and ATP5F1C and ATP5F1E) or (ATP5F1D and ATP5F1A and ATP5F1E and ATP5F1B and ATP5F1C) or (ATP5F1D and ATP5F1A and ATP5F1C and ATP5F1B and ATP5F1E) or (ATP5F1A and ATP5F1C and ATP5F1D and ATP5F1B and ATP5F1E) or (ATP5F1D and ATP5F1A and ATP5F1B and ATP5F1C and ATP5F1E) or (ATP5F1D and ATP5F1E and ATP5F1B and ATP5F1C and ATP5F1A) or (ATP5F1D and ATP5F1B and ATP5F1C and ATP5F1A and ATP5F1E) or (ATP5F1D and ATP5F1C and ATP5F1B and ATP5F1A and ATP5F1E) or (ATP5F1C and ATP5F1D and ATP5F1E and ATP5F1B and ATP5F1A) or (ATP5F1D and ATP5F1A and ATP5F1C and ATP5F1E and ATP5F1B) or (ATP5F1D and ATP5F1A and ATP5F1E and ATP5F1B and ATP5F1C) or (ATP5F1D and ATP5F1C and ATP5F1A and ATP5F1B and ATP5F1E) or (ATP5F1D and ATP5F1B and ATP5F1C and ATP5F1A and ATP5F1E) or (ATP5F1C and ATP5F1D and ATP5F1B and ATP5F1A and ATP5F1E) or (ATP5F1D and ATP5F1E and ATP5F1B and ATP5F1C and ATP5F1A) or (ATP5F1C and ATP5F1D and ATP5F1A and ATP5F1B and ATP5F1E) or (ATP5F1D and ATP5F1C and ATP5F1E and ATP5F1B and ATP5F1A) or (ATP5F1A and ATP5F1C and ATP5F1D and ATP5F1E and ATP5F1B) or (ATP5F1C and ATP5F1D and ATP5F1A and ATP5F1E and ATP5F1B)) and ((ATP5MG and NSF and ATP5PD and ATP5MF and ATP5PF and ATP5MC1 and ATP5ME and ATP5PB) or (ATP5MC3 and NSF and ATP5PB and ATP5PD and ATP5ME and ATP5MG and ATP5MF and ATP5PF) or (NSF and ATP5PB and ATP5PD and ATP5ME and ATP5MG and ATP5MC2 and ATP5MF and ATP5PF) or (ATP5MG and NSF and ATP5PD and ATP5PF and ATP5MF and ATP5MC3 and ATP5ME and ATP5PB) or (NSF and ATP5PB and ATP5PD and ATP5MC1 and ATP5ME and ATP5MG and ATP5MF and ATP5PF) or (ATP5MC3 and NSF and ATP5MF and ATP5PB and ATP5PD and ATP5ME and ATP5MG and ATP5PF) or (ATP5MG and NSF and ATP5PD and ATP5MF and ATP5PF and ATP5PB and ATP5MC3 and ATP5ME) or (ATP5MC3 and ATP5MG and NSF and ATP5PD and ATP5PB and ATP5MF and ATP5PF and ATP5ME) or (ATP5MG and NSF and ATP5PD and ATP5PB and ATP5PF and ATP5MF and ATP5MC3 and ATP5ME) or (NSF and ATP5MF and ATP5PD and ATP5PF and ATP5MC1 and ATP5ME and ATP5PB and ATP5MG) or (ATP5MG and ATP5MC2 and NSF and ATP5PD and ATP5PF and ATP5MF and ATP5ME and ATP5PB) or (ATP5MG and NSF and ATP5PD and ATP5MF and ATP5PB and ATP5PF and ATP5MC3 and ATP5ME) or (ATP5MG and NSF and ATP5MC1 and ATP5MF and ATP5PB and ATP5PD and ATP5PF and ATP5ME) or (ATP5MG and NSF and ATP5PD and ATP5MF and ATP5MC3 and ATP5PF and ATP5ME and ATP5PB) or (NSF and ATP5PD and ATP5ME and ATP5PB and ATP5MG and ATP5MF and ATP5PF and ATP5MC3) or (NSF and ATP5MF and ATP5PB and ATP5PD and ATP5MC1 and ATP5ME and ATP5MG and ATP5PF) or (ATP5MG and NSF and ATP5MC1 and ATP5PD and ATP5MF and ATP5PF and ATP5ME and ATP5PB) or (NSF and ATP5PD and ATP5ME and ATP5PB and ATP5MG and ATP5PF and ATP5MC3 and ATP5MF) or (NSF and ATP5MF and ATP5PD and ATP5ME and ATP5PB and ATP5MG and ATP5MC3 and ATP5PF) or (ATP5MG and ATP5MC2 and NSF and ATP5PD and ATP5MF and ATP5PB and ATP5PF and ATP5ME) or (NSF and ATP5PD and ATP5PF and ATP5ME and ATP5PB and ATP5MG and ATP5MC3 and ATP5MF) or (NSF and ATP5PF and ATP5PB and ATP5PD and ATP5ME and ATP5MG and ATP5MC2 and ATP5MF) or (ATP5MG and ATP5MC2 and NSF and ATP5PD and ATP5MF and ATP5PF and ATP5ME and ATP5PB) or (ATP5MC3 and NSF and ATP5PB and ATP5PD and ATP5ME and ATP5MG and ATP5MF and ATP5PF) or (ATP5MG and NSF and ATP5PD and ATP5PB and ATP5PF and ATP5MF and ATP5MC3 and ATP5ME) or (NSF and ATP5MF and ATP5PB and ATP5PD and ATP5ME and ATP5MG and ATP5MC2 and ATP5PF) or (NSF and ATP5PD and ATP5MC1 and ATP5ME and ATP5PB and ATP5MG and ATP5MF and ATP5PF) or (ATP5MC3 and ATP5MG and NSF and ATP5PD and ATP5MF and ATP5PB and ATP5PF and ATP5ME) or (ATP5MG and NSF and ATP5MC1 and ATP5MF and ATP5PD and ATP5PF and ATP5ME and ATP5PB) or (NSF and ATP5PB and ATP5PF and ATP5PD and ATP5MC1 and ATP5ME and ATP5MG and ATP5MF) or (NSF and ATP5MF and ATP5PB and ATP5PD and ATP5ME and ATP5MC3 and ATP5MG and ATP5PF) or (ATP5MG and ATP5MC2 and NSF and ATP5PD and ATP5MF and ATP5PB and ATP5PF and ATP5ME) or (ATP5MG and NSF and ATP5MC1 and ATP5PB and ATP5PD and ATP5MF and ATP5PF and ATP5ME) or (ATP5MG and NSF and ATP5PD and ATP5MC2 and ATP5PB and ATP5PF and ATP5MF and ATP5ME) or (ATP5MG and NSF and ATP5MC1 and ATP5PD and ATP5MF and ATP5PF and ATP5ME and ATP5PB) or (NSF and ATP5PD and ATP5ME and ATP5MC3 and ATP5PB and ATP5MG and ATP5MF and ATP5PF) or (ATP5MC2 and NSF and ATP5MF and ATP5PB and ATP5PD and ATP5ME and ATP5MG and ATP5PF) or (NSF and ATP5MF and ATP5PB and ATP5PD and ATP5ME and ATP5MG and ATP5MC3 and ATP5PF) or (ATP5MC3 and ATP5MG and NSF and ATP5PD and ATP5MF and ATP5PF and ATP5PB and ATP5ME) or (NSF and ATP5PB and ATP5PD and ATP5PF and ATP5ME and ATP5MG and ATP5MC3 and ATP5MF) or (ATP5MG and NSF and ATP5PD and ATP5PF and ATP5PB and ATP5MF and ATP5MC3 and ATP5ME) or (NSF and ATP5PB and ATP5PF and ATP5PD and ATP5ME and ATP5MC3 and ATP5MG and ATP5MF) or (NSF and ATP5PB and ATP5PD and ATP5ME and ATP5MC3 and ATP5MG and ATP5MF and ATP5PF) or (NSF and ATP5PF and ATP5PD and ATP5MC1 and ATP5ME and ATP5PB and ATP5MG and ATP5MF) or (ATP5MG and NSF and ATP5MC1 and ATP5PD and ATP5PB and ATP5PF and ATP5MF and ATP5ME) or (ATP5MG and NSF and ATP5PD and ATP5PB and ATP5PF and ATP5MF and ATP5MC1 and ATP5ME) or (ATP5MC3 and NSF and ATP5PB and ATP5PD and ATP5ME and ATP5MG and ATP5MF and ATP5PF) or (ATP5MG and NSF and ATP5PD and ATP5MF and ATP5PF and ATP5MC1 and ATP5ME and ATP5PB) or (ATP5MG and NSF and ATP5MC1 and ATP5PD and ATP5MF and ATP5PF and ATP5PB and ATP5ME) or (ATP5MG and NSF and ATP5PD and ATP5MF and ATP5PF and ATP5ME and ATP5MC3 and ATP5PB) or (ATP5MG and ATP5MC2 and NSF and ATP5PD and ATP5PB and ATP5PF and ATP5MF and ATP5ME) or (ATP5MG and ATP5MC2 and NSF and ATP5PD and ATP5PF and ATP5MF and ATP5PB and ATP5ME) or (ATP5MG and NSF and ATP5MC1 and ATP5PF and ATP5PB and ATP5PD and ATP5MF and ATP5ME) or (ATP5MG and NSF and ATP5MC1 and ATP5PD and ATP5PB and ATP5PF and ATP5MF and ATP5ME) or (ATP5MG and NSF and ATP5PD and ATP5MF and ATP5MC2 and ATP5PB and ATP5PF and ATP5ME) or (NSF and ATP5PB and ATP5PD and ATP5ME and ATP5MG and ATP5MF and ATP5PF and ATP5MC3) or (ATP5MG and NSF and ATP5MC1 and ATP5MF and ATP5PB and ATP5PD and ATP5PF and ATP5ME) or (ATP5MG and NSF and ATP5PD and ATP5PB and ATP5PF and ATP5MF and ATP5ME and ATP5MC3) or (ATP5MG and NSF and ATP5PD and ATP5MF and ATP5PF and ATP5PB and ATP5MC1 and ATP5ME) or (NSF and ATP5PB and ATP5PD and ATP5PF and ATP5ME and ATP5MG and ATP5MC2 and ATP5MF) or (ATP5MC3 and NSF and ATP5PB and ATP5PD and ATP5ME and ATP5MG and ATP5PF and ATP5MF) or (NSF and ATP5PD and ATP5ME and ATP5PB and ATP5MG and ATP5MC2 and ATP5MF and ATP5PF) or (ATP5MG and ATP5MC2 and NSF and ATP5PD and ATP5MF and ATP5PB and ATP5PF and ATP5ME) or (ATP5MC2 and NSF and ATP5MF and ATP5PD and ATP5ME and ATP5PB and ATP5MG and ATP5PF) or (ATP5MG and NSF and ATP5PD and ATP5MF and ATP5MC2 and ATP5PB and ATP5PF and ATP5ME) or (ATP5MG and NSF and ATP5PD and ATP5PB and ATP5MF and ATP5PF and ATP5MC1 and ATP5ME) or (ATP5MC3 and ATP5MG and NSF and ATP5PD and ATP5PB and ATP5MF and ATP5PF and ATP5ME) or (NSF and ATP5PF and ATP5PB and ATP5PD and ATP5ME and ATP5MG and ATP5MF and ATP5MC3) or (ATP5MC3 and NSF and ATP5PD and ATP5ME and ATP5PB and ATP5MG and ATP5MF and ATP5PF) or (ATP5MC2 and NSF and ATP5PB and ATP5PD and ATP5ME and ATP5MG and ATP5PF and ATP5MF) or (ATP5MG and NSF and ATP5PD and ATP5MF and ATP5PB and ATP5PF and ATP5MC1 and ATP5ME) or (NSF and ATP5PD and ATP5MC1 and ATP5ME and ATP5PB and ATP5MG and ATP5PF and ATP5MF) or (ATP5MC3 and NSF and ATP5MF and ATP5PB and ATP5PD and ATP5ME and ATP5MG and ATP5PF) or (ATP5MC2 and NSF and ATP5PB and ATP5PD and ATP5ME and ATP5MG and ATP5MF and ATP5PF) or (NSF and ATP5PB and ATP5PD and ATP5ME and ATP5MG and ATP5MF and ATP5PF and ATP5MC3) or (ATP5MG and NSF and ATP5PD and ATP5MF and ATP5PB and ATP5PF and ATP5ME and ATP5MC3) or (ATP5MC3 and NSF and ATP5PF and ATP5PD and ATP5ME and ATP5PB and ATP5MG and ATP5MF) or (ATP5MG and NSF and ATP5PD and ATP5PB and ATP5MF and ATP5PF and ATP5MC1 and ATP5ME) or (ATP5MG and NSF and ATP5PD and ATP5PF and ATP5MF and ATP5MC2 and ATP5PB and ATP5ME) or (ATP5MG and NSF and ATP5MC1 and ATP5PD and ATP5MF and ATP5PF and ATP5ME and ATP5PB) or (NSF and ATP5PB and ATP5PD and ATP5ME and ATP5MG and ATP5MC2 and ATP5MF and ATP5PF) or (NSF and ATP5MF and ATP5PF and ATP5PB and ATP5PD and ATP5MC1 and ATP5ME and ATP5MG) or (NSF and ATP5PF and ATP5PD and ATP5ME and ATP5PB and ATP5MG and ATP5MF and ATP5MC3) or (ATP5MC3 and NSF and ATP5MF and ATP5PB and ATP5PD and ATP5ME and ATP5MG and ATP5PF) or (ATP5MG and ATP5MC2 and NSF and ATP5PD and ATP5PF and ATP5MF and ATP5ME and ATP5PB) or (NSF and ATP5MF and ATP5PD and ATP5ME and ATP5PB and ATP5MG and ATP5PF and ATP5MC3) or (ATP5MG and NSF and ATP5PD and ATP5MF and ATP5PB and ATP5PF and ATP5MC3 and ATP5ME) or (ATP5MG and NSF and ATP5PD and ATP5MF and ATP5PB and ATP5PF and ATP5MC1 and ATP5ME) or (ATP5MG and ATP5MC2 and NSF and ATP5PD and ATP5PB and ATP5MF and ATP5PF and ATP5ME) or (ATP5MC3 and ATP5MG and NSF and ATP5PD and ATP5MF and ATP5PB and ATP5PF and ATP5ME) or (ATP5MG and NSF and ATP5PD and ATP5PF and ATP5MF and ATP5ME and ATP5MC3 and ATP5PB) or (ATP5MC2 and NSF and ATP5PD and ATP5PF and ATP5ME and ATP5PB and ATP5MG and ATP5MF) or (ATP5MC2 and NSF and ATP5MF and ATP5PB and ATP5PF and ATP5PD and ATP5ME and ATP5MG) or (ATP5MC3 and NSF and ATP5PD and ATP5ME and ATP5PB and ATP5MG and ATP5PF and ATP5MF) or (NSF and ATP5PF and ATP5PB and ATP5PD and ATP5ME and ATP5MC3 and ATP5MG and ATP5MF) or (NSF and ATP5PF and ATP5PD and ATP5ME and ATP5MC3 and ATP5PB and ATP5MG and ATP5MF) or (ATP5MG and NSF and ATP5PD and ATP5MF and ATP5MC3 and ATP5PF and ATP5ME and ATP5PB) or (ATP5MG and NSF and ATP5MC1 and ATP5PF and ATP5PD and ATP5MF and ATP5ME and ATP5PB) or (ATP5MG and NSF and ATP5PD and ATP5PB and ATP5MF and ATP5MC1 and ATP5PF and ATP5ME) or (ATP5MG and NSF and ATP5PD and ATP5PF and ATP5MF and ATP5ME and ATP5MC3 and ATP5PB) or (ATP5MC3 and ATP5MG and NSF and ATP5PD and ATP5MF and ATP5PB and ATP5PF and ATP5ME) or (ATP5MG and NSF and ATP5MC1 and ATP5PB and ATP5PD and ATP5MF and ATP5PF and ATP5ME) or (ATP5MG and NSF and ATP5PD and ATP5MF and ATP5PB and ATP5MC1 and ATP5PF and ATP5ME) or (NSF and ATP5MF and ATP5PD and ATP5ME and ATP5PB and ATP5MG and ATP5PF and ATP5MC3) or (NSF and ATP5PB and ATP5PD and ATP5ME and ATP5MG and ATP5MC3 and ATP5MF and ATP5PF) or (ATP5MG and ATP5MC2 and NSF and ATP5PD and ATP5MF and ATP5PF and ATP5ME and ATP5PB) or (ATP5MG and NSF and ATP5PD and ATP5PB and ATP5PF and ATP5MF and ATP5ME and ATP5MC3) or (ATP5MC3 and NSF and ATP5MF and ATP5PF and ATP5PD and ATP5ME and ATP5PB and ATP5MG) or (NSF and ATP5PB and ATP5PF and ATP5PD and ATP5ME and ATP5MG and ATP5MC3 and ATP5MF) or (ATP5MG and NSF and ATP5PD and ATP5MF and ATP5PF and ATP5MC3 and ATP5ME and ATP5PB) or (ATP5MC3 and ATP5MG and NSF and ATP5PD and ATP5PB and ATP5MF and ATP5PF and ATP5ME) or (ATP5MG and NSF and ATP5MC1 and ATP5PD and ATP5PF and ATP5MF and ATP5ME and ATP5PB) or (NSF and ATP5MF and ATP5PB and ATP5PD and ATP5ME and ATP5MG and ATP5MC3 and ATP5PF) or (ATP5MG and NSF and ATP5PD and ATP5PB and ATP5MF and ATP5MC3 and ATP5PF and ATP5ME) or (ATP5MG and NSF and ATP5PD and ATP5MF and ATP5PF and ATP5MC3 and ATP5ME and ATP5PB) or (ATP5MG and NSF and ATP5MC1 and ATP5PF and ATP5MF and ATP5PD and ATP5ME and ATP5PB) or (ATP5MC2 and NSF and ATP5PB and ATP5PD and ATP5ME and ATP5MG and ATP5MF and ATP5PF) or (ATP5MG and ATP5MC2 and NSF and ATP5PD and ATP5MF and ATP5PB and ATP5PF and ATP5ME) or (NSF and ATP5PB and ATP5PD and ATP5ME and ATP5MG and ATP5MC2 and ATP5MF and ATP5PF) or (NSF and ATP5PB and ATP5PD and ATP5ME and ATP5MC3 and ATP5MG and ATP5PF and ATP5MF) or (ATP5MG and NSF and ATP5PD and ATP5MF and ATP5PF and ATP5MC1 and ATP5ME and ATP5PB) or (ATP5MG and NSF and ATP5PD and ATP5MF and ATP5PF and ATP5ME and ATP5MC3 and ATP5PB) or (ATP5MG and NSF and ATP5PD and ATP5MF and ATP5MC2 and ATP5PB and ATP5PF and ATP5ME) or (NSF and ATP5PB and ATP5PD and ATP5ME and ATP5MC3 and ATP5MG and ATP5MF and ATP5PF) or (ATP5MG and NSF and ATP5PD and ATP5PB and ATP5PF and ATP5MF and ATP5ME and ATP5MC3) or (ATP5MG and NSF and ATP5MC1 and ATP5PD and ATP5MF and ATP5PB and ATP5PF and ATP5ME) or (ATP5MG and NSF and ATP5PD and ATP5MF and ATP5PF and ATP5ME and ATP5MC3 and ATP5PB) or (ATP5MG and NSF and ATP5PD and ATP5MF and ATP5PB and ATP5MC2 and ATP5PF and ATP5ME) or (NSF and ATP5PD and ATP5MC1 and ATP5ME and ATP5PB and ATP5MG and ATP5MF and ATP5PF) or (ATP5MG and ATP5MC2 and NSF and ATP5PD and ATP5PB and ATP5MF and ATP5PF and ATP5ME) or (ATP5MC3 and NSF and ATP5PB and ATP5PD and ATP5PF and ATP5ME and ATP5MG and ATP5MF) or (NSF and ATP5MF and ATP5PB and ATP5PD and ATP5ME and ATP5MC3 and ATP5MG and ATP5PF) or (NSF and ATP5PD and ATP5MC1 and ATP5ME and ATP5PB and ATP5MG and ATP5MF and ATP5PF) or (NSF and ATP5MF and ATP5PB and ATP5PD and ATP5MC1 and ATP5ME and ATP5MG and ATP5PF) or (ATP5MG and NSF and ATP5MC1 and ATP5PD and ATP5MF and ATP5PB and ATP5PF and ATP5ME) or (ATP5MG and NSF and ATP5MC1 and ATP5PD and ATP5PB and ATP5PF and ATP5MF and ATP5ME) or (ATP5MC3 and NSF and ATP5MF and ATP5PF and ATP5PB and ATP5PD and ATP5ME and ATP5MG) or (ATP5MG and NSF and ATP5PD and ATP5MF and ATP5PF and ATP5ME and ATP5MC3 and ATP5PB) or (ATP5MG and NSF and ATP5MC1 and ATP5PD and ATP5PB and ATP5MF and ATP5PF and ATP5ME) or (ATP5MG and NSF and ATP5PD and ATP5PB and ATP5MF and ATP5PF and ATP5MC1 and ATP5ME) or (ATP5MC3 and ATP5MG and NSF and ATP5PD and ATP5MF and ATP5PB and ATP5PF and ATP5ME) or (ATP5MG and NSF and ATP5PD and ATP5PB and ATP5MF and ATP5PF and ATP5ME and ATP5MC3) or (NSF and ATP5PB and ATP5PF and ATP5PD and ATP5ME and ATP5MG and ATP5MC2 and ATP5MF) or (ATP5MC3 and NSF and ATP5PB and ATP5PD and ATP5PF and ATP5ME and ATP5MG and ATP5MF) or (ATP5MC2 and NSF and ATP5MF and ATP5PF and ATP5PB and ATP5PD and ATP5ME and ATP5MG) or (ATP5MG and ATP5MC2 and NSF and ATP5PD and ATP5PF and ATP5MF and ATP5ME and ATP5PB) or (NSF and ATP5MF and ATP5PB and ATP5PD and ATP5ME and ATP5MC3 and ATP5MG and ATP5PF) or (ATP5MG and NSF and ATP5PD and ATP5PB and ATP5MF and ATP5PF and ATP5MC1 and ATP5ME) or (ATP5MC2 and NSF and ATP5PB and ATP5PD and ATP5ME and ATP5MG and ATP5PF and ATP5MF) or (ATP5MG and NSF and ATP5PD and ATP5MF and ATP5PB and ATP5PF and ATP5MC1 and ATP5ME) or (ATP5MG and NSF and ATP5MC1 and ATP5PD and ATP5MF and ATP5PB and ATP5PF and ATP5ME) or (ATP5MG and NSF and ATP5PD and ATP5MF and ATP5MC2 and ATP5PF and ATP5ME and ATP5PB) or (ATP5MC3 and NSF and ATP5PB and ATP5PD and ATP5ME and ATP5MG and ATP5PF and ATP5MF) or (ATP5MG and NSF and ATP5PD and ATP5MF and ATP5MC2 and ATP5PF and ATP5ME and ATP5PB) or (NSF and ATP5PB and ATP5PD and ATP5MC1 and ATP5ME and ATP5MG and ATP5MF and ATP5PF) or (ATP5MG and NSF and ATP5PD and ATP5MF and ATP5PB and ATP5PF and ATP5ME and ATP5MC3) or (ATP5MG and NSF and ATP5PD and ATP5MF and ATP5MC2 and ATP5PB and ATP5PF and ATP5ME) or (NSF and ATP5PD and ATP5PF and ATP5ME and ATP5PB and ATP5MG and ATP5MC2 and ATP5MF) or (ATP5MG and ATP5MC2 and NSF and ATP5PD and ATP5PB and ATP5PF and ATP5MF and ATP5ME) or (ATP5MG and NSF and ATP5PD and ATP5PB and ATP5PF and ATP5MF and ATP5ME and ATP5MC3) or (ATP5MG and NSF and ATP5PD and ATP5MF and ATP5MC3 and ATP5PF and ATP5ME and ATP5PB) or (ATP5MG and ATP5MC2 and NSF and ATP5PD and ATP5PF and ATP5PB and ATP5MF and ATP5ME) or (NSF and ATP5PB and ATP5PD and ATP5ME and ATP5MG and ATP5PF and ATP5MC3 and ATP5MF) or (ATP5MG and NSF and ATP5PD and ATP5PF and ATP5MF and ATP5PB and ATP5ME and ATP5MC3) or (NSF and ATP5PD and ATP5ME and ATP5PB and ATP5MG and ATP5MC3 and ATP5MF and ATP5PF) or (NSF and ATP5PD and ATP5MC1 and ATP5ME and ATP5PB and ATP5MG and ATP5PF and ATP5MF) or (ATP5MG and NSF and ATP5PD and ATP5PB and ATP5PF and ATP5MF and ATP5ME and ATP5MC3) or (ATP5MG and NSF and ATP5PD and ATP5PB and ATP5MC2 and ATP5PF and ATP5MF and ATP5ME) or (ATP5MC3 and NSF and ATP5PD and ATP5ME and ATP5PB and ATP5MG and ATP5MF and ATP5PF) or (ATP5MG and NSF and ATP5MC1 and ATP5PB and ATP5PD and ATP5PF and ATP5MF and ATP5ME) or (ATP5MC2 and NSF and ATP5PF and ATP5PB and ATP5PD and ATP5ME and ATP5MG and ATP5MF) or (ATP5MG and NSF and ATP5PD and ATP5PF and ATP5MF and ATP5MC3 and ATP5ME and ATP5PB) or (NSF and ATP5PB and ATP5PD and ATP5MC1 and ATP5ME and ATP5MG and ATP5PF and ATP5MF) or (ATP5MC3 and NSF and ATP5MF and ATP5PB and ATP5PF and ATP5PD and ATP5ME and ATP5MG) or (ATP5MG and NSF and ATP5PD and ATP5PB and ATP5PF and ATP5MF and ATP5MC3 and ATP5ME) or (ATP5MG and NSF and ATP5MC1 and ATP5PD and ATP5MF and ATP5PF and ATP5ME and ATP5PB) or (NSF and ATP5MF and ATP5PB and ATP5PD and ATP5ME and ATP5MG and ATP5MC2 and ATP5PF) or (ATP5MG and NSF and ATP5PD and ATP5PB and ATP5MF and ATP5MC2 and ATP5PF and ATP5ME) or (ATP5MG and NSF and ATP5PD and ATP5MF and ATP5PB and ATP5PF and ATP5MC1 and ATP5ME) or (ATP5MG and ATP5MC2 and NSF and ATP5PD and ATP5MF and ATP5PF and ATP5ME and ATP5PB) or (ATP5MG and NSF and ATP5MC1 and ATP5MF and ATP5PD and ATP5PF and ATP5ME and ATP5PB) or (NSF and ATP5PF and ATP5PD and ATP5ME and ATP5PB and ATP5MG and ATP5MC2 and ATP5MF)or (ATP5MG and NSF and ATP5PD and ATP5MF and ATP5MC2 and ATP5PB and ATP5PF and ATP5ME) or (ATP5MC3 and ATP5MG and NSF and ATP5PD and ATP5PB and ATP5PF and ATP5MF and ATP5ME) or (ATP5MG and NSF and ATP5MC1 and ATP5PB and ATP5PF and ATP5PD and ATP5MF and ATP5ME) or (ATP5MG and NSF and ATP5PD and ATP5MF and ATP5MC1 and ATP5PF and ATP5ME and ATP5PB) or (ATP5MC3 and ATP5MG and NSF and ATP5PD and ATP5MF and ATP5PF and ATP5ME and ATP5PB) or (NSF and ATP5PB and ATP5PD and ATP5ME and ATP5MG and ATP5MC2 and ATP5MF and ATP5PF) or (ATP5MC3 and ATP5MG and NSF and ATP5PD and ATP5PF and ATP5MF and ATP5ME and ATP5PB) or (ATP5MG and NSF and ATP5PD and ATP5MF and ATP5MC3 and ATP5PF and ATP5ME and ATP5PB) or (ATP5MG and NSF and ATP5PD and ATP5PB and ATP5MF and ATP5MC3 and ATP5PF and ATP5ME) or (ATP5MG and NSF and ATP5PD and ATP5PF and ATP5MF and ATP5ME and ATP5MC3 and ATP5PB) or (ATP5MG and NSF and ATP5PD and ATP5MF and ATP5PB and ATP5PF and ATP5ME and ATP5MC3) or (NSF and ATP5PB and ATP5PD and ATP5ME and ATP5MG and ATP5MF and ATP5PF and ATP5MC3) or (NSF and ATP5MF and ATP5PB and ATP5PD and ATP5PF and ATP5ME and ATP5MG and ATP5MC2) or (ATP5MG and NSF and ATP5MC1 and ATP5PD and ATP5MF and ATP5PF and ATP5ME and ATP5PB) or (NSF and ATP5PB and ATP5PD and ATP5PF and ATP5MC1 and ATP5ME and ATP5MG and ATP5MF) or (ATP5MG and NSF and ATP5MC1 and ATP5PD and ATP5PB and ATP5MF and ATP5PF and ATP5ME) or (ATP5MG and NSF and ATP5PD and ATP5MF and ATP5PF and ATP5MC2 and ATP5ME and ATP5PB) or (ATP5MG and NSF and ATP5MC1 and ATP5PD and ATP5PB and ATP5MF and ATP5PF and ATP5ME) or (NSF and ATP5PB and ATP5PD and ATP5PF and ATP5ME and ATP5MC3 and ATP5MG and ATP5MF) or (NSF and ATP5PD and ATP5ME and ATP5MC3 and ATP5PB and ATP5MG and ATP5MF and ATP5PF) or (ATP5MG and NSF and ATP5MC1 and ATP5PD and ATP5MF and ATP5PF and ATP5ME and ATP5PB) or (NSF and ATP5PB and ATP5PF and ATP5PD and ATP5ME and ATP5MG and ATP5MF and ATP5MC3) or (ATP5MG and NSF and ATP5PD and ATP5MC2 and ATP5PB and ATP5MF and ATP5PF and ATP5ME) or (NSF and ATP5PD and ATP5ME and ATP5MC3 and ATP5PB and ATP5MG and ATP5PF and ATP5MF) or (ATP5MG and NSF and ATP5PD and ATP5MF and ATP5PB and ATP5MC3 and ATP5PF and ATP5ME) or (ATP5MC3 and ATP5MG and NSF and ATP5PD and ATP5MF and ATP5PB and ATP5PF and ATP5ME) or (ATP5MG and NSF and ATP5PD and ATP5PB and ATP5MF and ATP5MC3 and ATP5PF and ATP5ME) or (ATP5MC2 and NSF and ATP5MF and ATP5PD and ATP5PF and ATP5ME and ATP5PB and ATP5MG) or (ATP5MG and NSF and ATP5PD and ATP5MF and ATP5PB and ATP5MC3 and ATP5PF and ATP5ME) or (NSF and ATP5PB and ATP5PD and ATP5ME and ATP5MC3 and ATP5MG and ATP5MF and ATP5PF) or (ATP5MC3 and ATP5MG and NSF and ATP5PD and ATP5MF and ATP5PB and ATP5PF and ATP5ME) or (ATP5MG and NSF and ATP5PD and ATP5MF and ATP5PF and ATP5MC1 and ATP5ME and ATP5PB) or (ATP5MG and NSF and ATP5PD and ATP5MF and ATP5PB and ATP5PF and ATP5MC1 and ATP5ME)or (NSF and ATP5PB and ATP5PD and ATP5MC1 and ATP5ME and ATP5MG and ATP5PF and ATP5MF) or (ATP5MG and NSF and ATP5PD and ATP5MF and ATP5PB and ATP5PF and ATP5MC1 and ATP5ME) or (ATP5MG and ATP5MC2 and NSF and ATP5PD and ATP5MF and ATP5PF and ATP5ME and ATP5PB) or (ATP5MG and NSF and ATP5PD and ATP5MF and ATP5MC3 and ATP5PF and ATP5ME and ATP5PB) or (ATP5MG and NSF and ATP5PD and ATP5MF and ATP5PB and ATP5MC2 and ATP5PF and ATP5ME) or (ATP5MG and NSF and ATP5PD and ATP5MF and ATP5MC2 and ATP5PF and ATP5ME and ATP5PB) or (ATP5MG and NSF and ATP5PD and ATP5PB and ATP5PF and ATP5MF and ATP5MC3 and ATP5ME) or (ATP5MG and ATP5MC2 and NSF and ATP5PD and ATP5PB and ATP5PF and ATP5MF and ATP5ME) or (ATP5MC3 and ATP5MG and NSF and ATP5PD and ATP5MF and ATP5PB and ATP5PF and ATP5ME) or (ATP5MC3 and NSF and ATP5PF and ATP5PB and ATP5PD and ATP5ME and ATP5MG and ATP5MF) or (NSF and ATP5PD and ATP5ME and ATP5MC3 and ATP5PB and ATP5MG and ATP5MF and ATP5PF) or (ATP5MC2 and NSF and ATP5PB and ATP5PF and ATP5PD and ATP5ME and ATP5MG and ATP5MF)or (ATP5MG and NSF and ATP5MC1 and ATP5MF and ATP5PD and ATP5PF and ATP5ME and ATP5PB) or (ATP5MC3 and NSF and ATP5MF and ATP5PB and ATP5PD and ATP5ME and ATP5MG and ATP5PF) or (NSF and ATP5MF and ATP5PB and ATP5PD and ATP5ME and ATP5MG and ATP5MC2 and ATP5PF) or (ATP5MG and NSF and ATP5MC1 and ATP5MF and ATP5PB and ATP5PD and ATP5PF and ATP5ME) or (ATP5MG and NSF and ATP5MC1 and ATP5MF and ATP5PB and ATP5PD and ATP5PF and ATP5ME) or (ATP5MG and NSF and ATP5MC1 and ATP5PD and ATP5MF and ATP5PB and ATP5PF and ATP5ME) or (ATP5MC3 and NSF and ATP5MF and ATP5PD and ATP5ME and ATP5PB and ATP5MG and ATP5PF) or (ATP5MC2 and NSF and ATP5PB and ATP5PF and ATP5PD and ATP5ME and ATP5MG and ATP5MF) or (ATP5MC3 and NSF and ATP5PB and ATP5PD and ATP5ME and ATP5MG and ATP5MF and ATP5PF) or (NSF and ATP5PD and ATP5MC1 and ATP5ME and ATP5PB and ATP5MG and ATP5MF and ATP5PF) or (ATP5MG and NSF and ATP5MC1 and ATP5PB and ATP5PD and ATP5MF and ATP5PF and ATP5ME) or (NSF and ATP5PB and ATP5PD and ATP5ME and ATP5MG and ATP5MC2 and ATP5PF and ATP5MF) or (NSF and ATP5PD and ATP5ME and ATP5MC3 and ATP5PB and ATP5MG and ATP5PF and ATP5MF) or (ATP5MC2 and NSF and ATP5PB and ATP5PD and ATP5ME and ATP5MG and ATP5MF and ATP5PF) or (NSF and ATP5MF and ATP5PF and ATP5PB and ATP5PD and ATP5ME and ATP5MG and ATP5MC2) or (NSF and ATP5PB and ATP5PD and ATP5MC1 and ATP5ME and ATP5MG and ATP5MF and ATP5PF) or (NSF and ATP5PB and ATP5PD and ATP5ME and ATP5MG and ATP5MF and ATP5PF and ATP5MC3) or (NSF and ATP5PF and ATP5PD and ATP5MC1 and ATP5ME and ATP5PB and ATP5MG and ATP5MF) or (ATP5MG and NSF and ATP5MC1 and ATP5PD and ATP5PF and ATP5MF and ATP5ME and ATP5PB) or (ATP5MG and NSF and ATP5PD and ATP5MF and ATP5PB and ATP5MC3 and ATP5PF and ATP5ME) or (ATP5MG and NSF and ATP5MC1 and ATP5PD and ATP5PF and ATP5PB and ATP5MF and ATP5ME) or (ATP5MG and NSF and ATP5PD and ATP5MF and ATP5PB and ATP5MC2 and ATP5PF and ATP5ME) or (ATP5MC2 and NSF and ATP5PB and ATP5PD and ATP5PF and ATP5ME and ATP5MG and ATP5MF) or (ATP5MG and NSF and ATP5MC1 and ATP5MF and ATP5PD and ATP5PF and ATP5ME and ATP5PB) or (ATP5MC3 and ATP5MG and NSF and ATP5PD and ATP5PB and ATP5PF and ATP5MF and ATP5ME) or (ATP5MG and NSF and ATP5PD and ATP5PB and ATP5PF and ATP5MF and ATP5MC1 and ATP5ME) or (ATP5MC3 and ATP5MG and NSF and ATP5PD and ATP5PB and ATP5MF and ATP5PF and ATP5ME) or (ATP5MC2 and NSF and ATP5PD and ATP5ME and ATP5PB and ATP5MG and ATP5MF and ATP5PF) or (ATP5MG and NSF and ATP5PD and ATP5PF and ATP5MF and ATP5MC1 and ATP5ME and ATP5PB) or (NSF and ATP5PD and ATP5ME and ATP5PB and ATP5MG and ATP5MF and ATP5PF and ATP5MC3) or (ATP5MG and NSF and ATP5PD and ATP5MF and ATP5PF and ATP5ME and ATP5MC3 and ATP5PB) or (ATP5MG and ATP5MC2 and NSF and ATP5PD and ATP5MF and ATP5PB and ATP5PF and ATP5ME) or (ATP5MC3 and ATP5MG and NSF and ATP5PD and ATP5MF and ATP5PF and ATP5ME and ATP5PB) or (NSF and ATP5PB and ATP5PD and ATP5PF and ATP5MC1 and ATP5ME and ATP5MG and ATP5MF) or (ATP5MG and NSF and ATP5PD and ATP5PB and ATP5MF and ATP5PF and ATP5MC3 and ATP5ME) or (ATP5MG and NSF and ATP5MC1 and ATP5PD and ATP5PB and ATP5MF and ATP5PF and ATP5ME) or (ATP5MG and ATP5MC2 and NSF and ATP5PD and ATP5MF and ATP5PB and ATP5PF and ATP5ME) or (ATP5MG and NSF and ATP5PD and ATP5MF and ATP5PB and ATP5MC2 and ATP5PF and ATP5ME) or (NSF and ATP5MF and ATP5PB and ATP5PF and ATP5PD and ATP5MC1 and ATP5ME and ATP5MG) or (ATP5MG and NSF and ATP5MC1 and ATP5PB and ATP5PD and ATP5PF and ATP5MF and ATP5ME) or (ATP5MG and NSF and ATP5PD and ATP5PB and ATP5MF and ATP5PF and ATP5ME and ATP5MC3) or (ATP5MC3 and ATP5MG and NSF and ATP5PD and ATP5PB and ATP5MF and ATP5PF and ATP5ME) or (ATP5MG and NSF and ATP5PD and ATP5MC2 and ATP5PF and ATP5MF and ATP5ME and ATP5PB) or (ATP5MG and NSF and ATP5MC1 and ATP5MF and ATP5PB and ATP5PD and ATP5PF and ATP5ME) or (ATP5MG and NSF and ATP5MC1 and ATP5MF and ATP5PB and ATP5PD and ATP5PF and ATP5ME) or (ATP5MG and NSF and ATP5PD and ATP5MF and ATP5MC2 and ATP5PF and ATP5ME and ATP5PB) or (ATP5MG and NSF and ATP5PD and ATP5MF and ATP5PB and ATP5PF and ATP5ME and ATP5MC3) or (ATP5MC3 and ATP5MG and NSF and ATP5PD and ATP5MF and ATP5PF and ATP5ME and ATP5PB) or (ATP5MC2 and NSF and ATP5PB and ATP5PD and ATP5ME and ATP5MG and ATP5PF and ATP5MF) or (NSF and ATP5MF and ATP5PB and ATP5PD and ATP5PF and ATP5MC1 and ATP5ME and ATP5MG) or (NSF and ATP5MF and ATP5PD and ATP5PF and ATP5ME and ATP5PB and ATP5MG and ATP5MC3) or (ATP5MG and NSF and ATP5PD and ATP5MF and ATP5PB and ATP5PF and ATP5ME and ATP5MC3) or (ATP5MG and NSF and ATP5PD and ATP5PB and ATP5MF and ATP5MC2 and ATP5PF and ATP5ME) or (ATP5MG and NSF and ATP5PD and ATP5MF and ATP5PF and ATP5MC1 and ATP5ME and ATP5PB) or (ATP5MG and NSF and ATP5PD and ATP5MF and ATP5PB and ATP5MC3 and ATP5PF and ATP5ME) or (ATP5MC3 and ATP5MG and NSF and ATP5PD and ATP5PF and ATP5MF and ATP5ME and ATP5PB) or (ATP5MC3 and ATP5MG and NSF and ATP5PD and ATP5MF and ATP5PB and ATP5PF and ATP5ME) or (ATP5MG and ATP5MC2 and NSF and ATP5PD and ATP5MF and ATP5PF and ATP5ME and ATP5PB) or (ATP5MC3 and NSF and ATP5PB and ATP5PD and ATP5PF and ATP5ME and ATP5MG and ATP5MF) or (ATP5MC3 and NSF and ATP5PB and ATP5PD and ATP5ME and ATP5MG and ATP5MF and ATP5PF) or (NSF and ATP5MF and ATP5PB and ATP5PD and ATP5ME and ATP5MG and ATP5MC2 and ATP5PF) or (NSF and ATP5PB and ATP5PD and ATP5PF and ATP5ME and ATP5MC3 and ATP5MG and ATP5MF) or (ATP5MG and NSF and ATP5PD and ATP5MF and ATP5PB and ATP5PF and ATP5ME and ATP5MC3) or (ATP5MG and ATP5MC2 and NSF and ATP5PD and ATP5MF and ATP5PF and ATP5ME and ATP5PB) or (ATP5MG and NSF and ATP5PD and ATP5PB and ATP5MF and ATP5PF and ATP5ME and ATP5MC3) or (NSF and ATP5MF and ATP5PB and ATP5PD and ATP5PF and ATP5MC1 and ATP5ME and ATP5MG) or (ATP5MC2 and NSF and ATP5PB and ATP5PD and ATP5PF and ATP5ME and ATP5MG and ATP5MF) or (ATP5MG and NSF and ATP5PD and ATP5MC2 and ATP5PF and ATP5MF and ATP5ME and ATP5PB) or (ATP5MG and NSF and ATP5MC1 and ATP5PD and ATP5PB and ATP5MF and ATP5PF and ATP5ME) or (ATP5MG and ATP5MC2 and NSF and ATP5PD and ATP5PB and ATP5MF and ATP5PF and ATP5ME) or (NSF and ATP5MF and ATP5PB and ATP5PD and ATP5ME and ATP5MG and ATP5MC2 and ATP5PF) or (ATP5MC3 and NSF and ATP5PF and ATP5PD and ATP5ME and ATP5PB and ATP5MG and ATP5MF) or (ATP5MG and NSF and ATP5MC1 and ATP5PB and ATP5PD and ATP5PF and ATP5MF and ATP5ME) or (ATP5MG and NSF and ATP5MC1 and ATP5PD and ATP5MF and ATP5PB and ATP5PF and ATP5ME) or (ATP5MG and NSF and ATP5MC1 and ATP5PB and ATP5MF and ATP5PD and ATP5PF and ATP5ME) or (ATP5MG and NSF and ATP5PD and ATP5PB and ATP5PF and ATP5MF and ATP5MC1 and ATP5ME) or (ATP5MG and NSF and ATP5PD and ATP5MF and ATP5PB and ATP5PF and ATP5ME and ATP5MC3) or (ATP5MC2 and NSF and ATP5MF and ATP5PB and ATP5PD and ATP5PF and ATP5ME and ATP5MG) or (NSF and ATP5PF and ATP5PD and ATP5ME and ATP5PB and ATP5MG and ATP5MC2 and ATP5MF) or (ATP5MG and NSF and ATP5MC1 and ATP5MF and ATP5PD and ATP5PF and ATP5ME and ATP5PB) or (ATP5MG and NSF and ATP5PD and ATP5PB and ATP5MC2 and ATP5MF and ATP5PF and ATP5ME) or (ATP5MC3 and ATP5MG and NSF and ATP5PD and ATP5MF and ATP5PB and ATP5PF and ATP5ME) or (NSF and ATP5PD and ATP5ME and ATP5PB and ATP5MG and ATP5MF and ATP5MC3 and ATP5PF) or (ATP5MG and ATP5MC2 and NSF and ATP5PD and ATP5MF and ATP5PF and ATP5ME and ATP5PB) or (ATP5MC2 and NSF and ATP5PB and ATP5PD and ATP5ME and ATP5MG and ATP5MF and ATP5PF) or (NSF and ATP5MF and ATP5PB and ATP5PD and ATP5PF and ATP5ME and ATP5MG and ATP5MC3) or (ATP5MG and NSF and ATP5PD and ATP5PB and ATP5MF and ATP5MC3 and ATP5PF and ATP5ME) or (ATP5MC2 and NSF and ATP5PB and ATP5PD and ATP5ME and ATP5MG and ATP5MF and ATP5PF) or (NSF and ATP5PF and ATP5PD and ATP5ME and ATP5MC3 and ATP5PB and ATP5MG and ATP5MF) or (ATP5MC2 and NSF and ATP5MF and ATP5PF and ATP5PD and ATP5ME and ATP5PB and ATP5MG) or (NSF and ATP5PB and ATP5PD and ATP5ME and ATP5MG and ATP5MC2 and ATP5PF and ATP5MF) or (ATP5MG and NSF and ATP5MC1 and ATP5PD and ATP5PF and ATP5MF and ATP5ME and ATP5PB) or (ATP5MC2 and NSF and ATP5PD and ATP5ME and ATP5PB and ATP5MG and ATP5MF and ATP5PF) or (NSF and ATP5PB and ATP5PD and ATP5PF and ATP5ME and ATP5MG and ATP5MC3 and ATP5MF) or (NSF and ATP5MF and ATP5PB and ATP5PF and ATP5PD and ATP5ME and ATP5MG and ATP5MC2) or (NSF and ATP5MF and ATP5PD and ATP5PF and ATP5ME and ATP5PB and ATP5MG and ATP5MC2) or (NSF and ATP5PD and ATP5PF and ATP5MC1 and ATP5ME and ATP5PB and ATP5MG and ATP5MF) or (ATP5MC3 and ATP5MG and NSF and ATP5PD and ATP5MF and ATP5PB and ATP5PF and ATP5ME) or (ATP5MG and NSF and ATP5MC1 and ATP5PD

Subsystem: Oxidative phosphorylation